ACE/Angiotensin II/AT1R and ACE2/MasR axis
COVID-19 cytokine storm: The anger of inflammation. Mehdi Mahmudpour, et al. Cytokine. 2020 Sep;133:155151-155151. PMC7260598, Fig. 2

ACE/Angiotensin II/AT1R and ACE2/MasR axis. The SARS-CoV-2 induced imbalance of ACE2/ACE that results in AT1R-mediated inflammatory response which will be accompanied with activation of the complement system, MAPK and NF-kB. The decrement of Ang (1–7) following SARS-CoV-2-mediated ACE2 down-regulation results in attenuation of MasR function. The MasR modulates AT1R-mediated inflammatory cytokine responses. Ang-(1–7) modulates the activity of ERK 1/2 via MasR. ERK 1/2 pathway induces production of IL-10, as an anti-inflammatory cytokine. Ang II, TLR2, TLR4, TLR9, and AP-1 transcription factor induce TGF-β expression. TGF-β has a role in the differentiation of T helper 17 cells from naive CD4+ T-cells.

Text mining of the figure suggests these Homo sapiens genes: FOXP3, CD4, ACE, ACE2, TLR4, TLR2, TLR9
